HTCS_Man-3 - Bacteroidaceae
Bacteroidaceae, RegPrecise 3

Biological process: Alpha-mannans utilization
Effector: Alpha-mannans
Regulator family: [Other]
Regulator type: Transcription factor
Genomes: Bacteroides thetaiotaomicron VPI-5482 (16 genes); Bacteroides fragilis NCTC 9343 (1 genes); Bacteroides cellulosilyticus DSM 14838 (7 genes)
Most common sites: CTATTAAATCATGCCA-(5)-GTAAATATCCCTGCCG, ATGTAAAGTGGTGCCA-(5)-GTAAATATCCGTGCCA, ACATATTTCACTGCCA-(5)-GTAAACATTTGCGCCA, GTAAGAATGCGTGCCA-(5)-GTTAATTATAGCGCCA, ATACGATTTCGGGACA-(5)-ATCCAAATTTATGTCA, TAATACTTTTCTGACT-(5)-GTGCGTTTTACAGCCA

Regulated gene orthologs, most conserved first:
- manG (Periplasmic alpha-mannosidase, GH38 family): 2 of 3 genomes (BT3774, BACCELL_01894)
- manF3 (Putative mannan endo-1,6-alpha-mannosidase, GH76 family): 2 of 3 genomes (BF3308, BACCELL_01843)
- sbp_Man-4 (Six-beta-propeller protein, cell surface exposed, putatively involved in alpha-1,6-mannan binding): 1 of 3 genomes (BT3787)
- susC_Man-4 (TonB-dependent outer membrane transporter of alpha-1,6-mannan oligosaccharides): 1 of 3 genomes (BT3788)
- susD_Man-4 (Outer membrane polysaccharide binding protein for alpha-1,6-mannan oligosaccharides): 1 of 3 genomes (BT3789)
- BT3790 (Hypothetical protein, probably involved in mannan utilization): 1 of 3 genomes (BT3790)
- BT3791 (Surface glycan binding protein involved in mannan utilization): 1 of 3 genomes (BT3791)
- manH (Surface endo-alpha-1,6-mannanase, GH76 family): 1 of 3 genomes (BT3792)
- BT3779 (Hypothetical protein, probably involved in mannan utilization): 1 of 3 genomes (BT3779)
- BT3778 (Hypothetical protein, probably involved in mannan utilization): 1 of 3 genomes (BT3778)
- BT3777 (Hypothetical protein, probably involved in mannan utilization): 1 of 3 genomes (BT3777)
- BT3776 (Predicted mannosyltransferase): 1 of 3 genomes (BT3776)
- BT3775 (Predicted mannosyltransferase): 1 of 3 genomes (BT3775)
- manB (alpha-1,2/3-mannosidase, GH92 family): 1 of 3 genomes (BT3784)
- BT3783 (Mannose-6-phosphatase): 1 of 3 genomes (BT3783)
- manF1 (Periplasmic alpha-1,6-endo-mannanase, GH76 family): 1 of 3 genomes (BT3782)
- manX (Periplasmic alpha-1,6-mannosidase (EC 3.2.1.-)): 1 of 3 genomes (BT3781)
- BACCELL_01844 (Conserved hypothetical protein): 1 of 3 genomes (BACCELL_01844)
- BACCELL_01845 (Putative acylesterase): 1 of 3 genomes (BACCELL_01845)
- BACCELL_01846 (Putative beta-xylosidase): 1 of 3 genomes (BACCELL_01846)
- bglS (Beta-D-glucoside glucohydrolase (EC 3.2.1.21)): 1 of 3 genomes (BACCELL_01847)
